Curated chemical-gene interactions, Comparative Toxicogenomics Database (part 1 of 3)
Organism: Rattus norvegicus

The compound results in increased secretion of protein:
- Avp, Oxt (PMID 11102496)
- Sftpb, Sftpc (PMID 11704537)
- Calca (PMID 12044622)
- Ins1 (PMID 22221676)
- Mmp9 (PMID 20195827)
- Tac1 (PMID 16039053)

The compound results in increased activity of protein:
- Mapk1, Mapk3 (PMID 12513686)
- Casp1 (PMID 21832250)
- Mmp9 (PMID 20195827)
- P2rx2 (PMID 10860929)
- P2rx3 (PMID 27481062)
- P2rx4 (PMID 10737610)
- P2rx7 (PMID 19023039)

The compound results in increased expression of mRNA:
- Egr1, Fos, Nr4a1 (PMID 10723097)

The compound results in increased expression of protein:
- Hspd1, Sod1 (PMID 16178011)
- Nos2 (PMID 21464294)

The compound results in increased activity of mRNA:
- Casp1, Txnip (PMID 21832250)

The compound affects the localization of protein:
- Nfatc1, Nfatc3 (PMID 21464294)

The compound results in decreased expression of mRNA:
- Agtr1a (PMID 21464294)

The compound results in increased expression of protein modified form:
- Prdx2 (PMID 16178011)

The compound results in decreased activity of protein:
- Trpm4 (PMID 16966582)

Interactions in context:
- the compound promotes the reaction [ABCB11 protein results in increased uptake of fexofenadine] (PMID 18245269)
- [Rifampin metabolite results in decreased activity of ABCB1A protein] which results in decreased abundance of the compound (PMID 23685082)
- the compound promotes the reaction [ABCC2 protein results in increased secretion of Fluo-3] (PMID 9794919)
- the compound promotes the reaction [ABCC2 protein results in increased transport of temocaprilat] (PMID 9067317)
- the compound deficiency inhibits the reaction [Estradiol inhibits the reaction [Glyburide binds to ABCC8 protein]] (PMID 19095654)
- the compound results in decreased activity of [KCNJ8 protein binds to ABCC9 protein] (PMID 28842488)
- ADCYAP1 protein results in increased secretion of the compound (PMID 18563302)
- the compound results in decreased expression of and results in decreased activity of AGTR1A protein (PMID 21464294)
- ARRB2 protein affects the reaction [the compound results in decreased activity of AGTR1A protein] (PMID 21464294)
- CABIN1 protein inhibits the reaction [the compound results in decreased expression of and results in decreased activity of AGTR1A protein] (PMID 21464294)
- Cyclosporine inhibits the reaction [the compound results in decreased expression of AGTR1A mRNA] (PMID 21464294)
- N-((3-(aminomethyl)phenyl)methyl)ethanimidamide inhibits the reaction [the compound results in decreased expression of AGTR1A mRNA] (PMID 21464294)
- N-((3-(aminomethyl)phenyl)methyl)ethanimidamide inhibits the reaction [the compound results in decreased expression of AGTR1A protein] (PMID 21464294)
- the compound affects the folding of [Tetrachlorodibenzodioxin binds to AHR protein] (PMID 1848756)
- arsenite affects the reaction [[Magnesium co-treated with the compound] affects the activity of ANXA1 protein] (PMID 20655937)
- Cadmium affects the reaction [[Magnesium co-treated with the compound] affects the activity of ANXA1 protein] (PMID 20655937)
- chromium hexavalent ion affects the reaction [[Magnesium co-treated with the compound] affects the activity of ANXA1 protein] (PMID 20655937)
- Lead affects the reaction [[Magnesium co-treated with the compound] affects the activity of ANXA1 protein] (PMID 20655937)
- [Magnesium co-treated with the compound] affects the activity of ANXA1 protein (PMID 20655937)
- the compound promotes the reaction [RELA protein binds to ARRB2 protein] (PMID 21464294)
- ARRB2 affects the reaction [the compound promotes the reaction [RELA protein binds to ARRB2 protein]] (PMID 21464294)
- ARRB2 affects the reaction [the compound promotes the reaction [RELA protein binds to NFKBIA protein]] (PMID 21464294)
- ARRB2 affects the reaction [the compound promotes the reaction [RELA protein binds to NOS2 protein]] (PMID 21464294)
- [Acids binds to and affects the activity of ASIC1 protein] which results in increased secretion of the compound (PMID 19860742)
- [Acids binds to and affects the activity of ASIC2 protein] which results in increased secretion of the compound (PMID 19860742)
- [Acids binds to and affects the activity of ASIC3 protein] which results in increased secretion of the compound (PMID 19860742)
- ATP6 protein affects the abundance of the compound (PMID 18273840)
- ATP8B1 protein results in increased hydrolysis of the compound (PMID 11584374)
- the compound promotes the reaction [Phenylephrine results in increased secretion of AVP protein] (PMID 11102496)
- bisindolylmaleimide I inhibits the reaction [[Phenylephrine co-treated with the compound] results in increased secretion of AVP protein] (PMID 11102496)
- Dactinomycin inhibits the reaction [[Phenylephrine co-treated with the compound] results in increased secretion of AVP protein] (PMID 11102496)
- pyridoxal phosphate-6-azophenyl-2',4'-disulfonic acid inhibits the reaction [the compound results in increased secretion of AVP protein] (PMID 11102496)
- pyridoxal phosphate-6-azophenyl-2',4'-disulfonic acid inhibits the reaction [[Phenylephrine co-treated with the compound] results in increased secretion of AVP protein] (PMID 11102496)
- the compound promotes the reaction [Protons results in increased secretion of CALCA protein] (PMID 12044622)
- Flurbiprofen inhibits the reaction [the compound promotes the reaction [Protons results in increased secretion of CALCA protein]] (PMID 12044622)
- Suramin inhibits the reaction [the compound promotes the reaction [Protons results in increased secretion of CALCA protein]] (PMID 12044622)
- FBXO3 protein inhibits the reaction [MIR219A1 mRNA inhibits the reaction [[Lipopolysaccharides co-treated with the compound] results in increased expression of CASP1 protein]] (PMID 35962723)
- FBXO3 protein promotes the reaction [[Lipopolysaccharides co-treated with the compound] results in increased expression of CASP1 protein] (PMID 35962723)
- [Lipopolysaccharides co-treated with the compound] results in increased expression of CASP1 protein (PMID 35962723)
- MIR219A1 mRNA inhibits the reaction [[Lipopolysaccharides co-treated with the compound] results in increased expression of CASP1 protein] (PMID 35962723)
- Iodoacetates inhibits the reaction [the compound results in increased expression of EGR1 mRNA] (PMID 10723097)
- Potassium Cyanide inhibits the reaction [the compound results in increased expression of EGR1 mRNA] (PMID 10723097)
- Sodium Azide inhibits the reaction [the compound results in increased expression of EGR1 mRNA] (PMID 10723097)
- FBXO3 protein inhibits the reaction [MIR219A1 mRNA inhibits the reaction [[Lipopolysaccharides co-treated with the compound] results in increased expression of GSDMD protein]] (PMID 35962723)
- FBXO3 protein inhibits the reaction [MIR219A1 mRNA inhibits the reaction [[Lipopolysaccharides co-treated with the compound] results in increased expression of IL18 protein]] (PMID 35962723)
- FBXO3 protein inhibits the reaction [MIR219A1 mRNA inhibits the reaction [[Lipopolysaccharides co-treated with the compound] results in increased expression of IL1B protein]] (PMID 35962723)
- FBXO3 protein inhibits the reaction [MIR219A1 mRNA inhibits the reaction [[Lipopolysaccharides co-treated with the compound] results in increased expression of NLRP3 protein]] (PMID 35962723)
- FBXO3 protein inhibits the reaction [MIR219A1 mRNA inhibits the reaction [[Lipopolysaccharides co-treated with the compound] results in increased expression of PYCARD protein]] (PMID 35962723)
- FBXO3 protein promotes the reaction [[Lipopolysaccharides co-treated with the compound] results in increased expression of GSDMD protein] (PMID 35962723)
- FBXO3 protein promotes the reaction [[Lipopolysaccharides co-treated with the compound] results in increased expression of IL18 protein] (PMID 35962723)
- FBXO3 protein promotes the reaction [[Lipopolysaccharides co-treated with the compound] results in increased expression of IL1B protein] (PMID 35962723)
- FBXO3 protein promotes the reaction [[Lipopolysaccharides co-treated with the compound] results in increased expression of NLRP3 protein] (PMID 35962723)
- FBXO3 protein promotes the reaction [[Lipopolysaccharides co-treated with the compound] results in increased expression of PYCARD protein] (PMID 35962723)
- Glucose affects the reaction [the compound results in increased expression of FOS mRNA] (PMID 10723097)
- Iodoacetates inhibits the reaction [the compound results in increased expression of FOS mRNA] (PMID 10723097)
- [Phenylephrine co-treated with the compound] results in increased expression of FOS mRNA (PMID 19463813)
- Potassium Cyanide inhibits the reaction [the compound results in increased expression of FOS mRNA] (PMID 10723097)
- Sodium Azide inhibits the reaction [the compound results in increased expression of FOS mRNA] (PMID 10723097)
- NCS1 protein promotes the reaction [the compound results in increased secretion of GH1 protein] (PMID 12471042)
- oxophenylarsine inhibits the reaction [NCS1 protein promotes the reaction [the compound results in increased secretion of GH1 protein]] (PMID 12471042)
- [Lipopolysaccharides co-treated with the compound] results in increased expression of GSDMD protein (PMID 35962723)
- MIR219A1 mRNA inhibits the reaction [[Lipopolysaccharides co-treated with the compound] results in increased expression of GSDMD protein] (PMID 35962723)
- bisindolylmaleimide I inhibits the reaction [the compound results in increased expression of HSPD1 protein] (PMID 16178011)
- chelerythrine inhibits the reaction [the compound results in increased expression of HSPD1 protein] (PMID 16178011)
- Neomycin inhibits the reaction [the compound results in increased expression of HSPD1 protein] (PMID 16178011)
- Resveratrol inhibits the reaction [the compound results in increased expression of HSPD1 protein] (PMID 16178011)
- tricyclodecane-9-yl-xanthogenate inhibits the reaction [the compound results in increased expression of HSPD1 protein] (PMID 16178011)
- [Lipopolysaccharides co-treated with the compound] results in increased expression of IL18 protein (PMID 35962723)
- MIR219A1 mRNA inhibits the reaction [[Lipopolysaccharides co-treated with the compound] results in increased expression of IL18 protein] (PMID 35962723)
- Enzyme Inhibitors inhibits the reaction [IL1B protein results in decreased abundance of the compound] (PMID 10365824)
- IL1B protein inhibits the reaction [the compound results in increased secretion of INS1 protein] (PMID 22221676)
- IL1B protein results in decreased abundance of the compound (PMID 10365824)
- [Lipopolysaccharides co-treated with the compound] results in increased expression of IL1B protein (PMID 35962723)
- MIR219A1 mRNA inhibits the reaction [[Lipopolysaccharides co-treated with the compound] results in increased expression of IL1B protein] (PMID 35962723)
- Quercetin inhibits the reaction [IL1B protein inhibits the reaction [the compound results in increased secretion of INS1 protein]] (PMID 22221676)
- the compound promotes the reaction [[Oleic Acid co-treated with Palmitic Acid] results in increased secretion of IL6 protein] (PMID 25348860)
- coomassie Brilliant Blue inhibits the reaction [the compound promotes the reaction [[Oleic Acid co-treated with Palmitic Acid] results in increased secretion of IL6 protein]] (PMID 25348860)
- Resveratrol inhibits the reaction [the compound promotes the reaction [[Oleic Acid co-treated with Palmitic Acid] results in increased secretion of IL6 protein]] (PMID 25348860)
- SB 203580 inhibits the reaction [the compound promotes the reaction [[Oleic Acid co-treated with Palmitic Acid] results in increased secretion of IL6 protein]] (PMID 25348860)
- [Glucose co-treated with INS1 protein] results in increased abundance of the compound (PMID 10780946)
- [[Glucose co-treated with INS1 protein] results in increased abundance of the compound] which results in increased secretion of LEP protein (PMID 10780946)
- SIRT1 protein promotes the reaction [[Glucose results in increased abundance of the compound] which results in increased expression of INS1 protein] (PMID 16366736)
- KCNJ8 protein mutant form results in decreased susceptibility to the compound (PMID 28842488)
- [Deoxyglucose results in decreased abundance of the compound] which results in decreased secretion of LEP protein (PMID 10780946)
- [annonacin results in decreased abundance of the compound] which affects the localization of MAPT protein (PMID 17634376)
- MFN2 protein inhibits the reaction [[Oxygen deficiency co-treated with Blood Glucose deficiency] results in decreased chemical synthesis of the compound] (PMID 24898700)
- [Lipopolysaccharides co-treated with the compound] results in decreased expression of MIR219A1 mRNA (PMID 35962723)
- MIR219A1 mRNA inhibits the reaction [[Lipopolysaccharides co-treated with the compound] results in increased expression of NLRP3 protein] (PMID 35962723)
- MIR219A1 mRNA inhibits the reaction [[Lipopolysaccharides co-treated with the compound] results in increased expression of PYCARD protein] (PMID 35962723)
- 1,10-phenanthroline inhibits the reaction [the compound results in increased activity of MMP9 protein] (PMID 20195827)
- N-(2(R)-2-(hydroxamidocarbonylmethyl)-4-methylpentanoyl)-L-tryptophan methylamide inhibits the reaction [the compound results in increased activity of MMP9 protein] (PMID 20195827)
- SB 3CT compound inhibits the reaction [the compound results in increased activity of MMP9 protein] (PMID 20195827)
- Wortmannin inhibits the reaction [the compound results in increased activity of MMP9 protein] (PMID 20195827)
- NCS1 protein results in increased susceptibility to the compound (PMID 12471042)
- the compound promotes the reaction [RELA protein binds to NFKBIA protein] (PMID 21464294)
- [NGF protein co-treated with the compound] results in increased uptake of Calcium (PMID 1374475)
- [Lipopolysaccharides co-treated with the compound] results in increased expression of NLRP3 protein (PMID 35962723)
- the compound promotes the reaction [RELA protein binds to NOS2 protein] (PMID 21464294)
- [the compound results in increased expression of NOS2 protein] promotes the reaction [NOS2 protein binds to RELA protein] (PMID 21464294)
- Cyclosporine inhibits the reaction [[the compound results in increased expression of NOS2 protein] promotes the reaction [NOS2 protein binds to RELA protein]] (PMID 21464294)
- N-((3-(aminomethyl)phenyl)methyl)ethanimidamide inhibits the reaction [the compound results in increased expression of NOS2 protein] (PMID 21464294)
- NOS2 protein affects the reaction [the compound results in increased abundance of Nitric Oxide] (PMID 21464294)
- the compound promotes the reaction [Phenylephrine results in increased secretion of OXT protein] (PMID 11102496)
- pyridoxal phosphate-6-azophenyl-2',4'-disulfonic acid inhibits the reaction [the compound results in increased secretion of OXT protein] (PMID 11102496)
- pyridoxal phosphate-6-azophenyl-2',4'-disulfonic acid inhibits the reaction [[Phenylephrine co-treated with the compound] results in increased secretion of OXT protein] (PMID 11102496)
- geldanamycin promotes the reaction [the compound results in increased activity of P2RX1] (PMID 11930156)
- herbimycin promotes the reaction [the compound results in increased activity of P2RX1] (PMID 11930156)
- monorden promotes the reaction [the compound results in increased activity of P2RX1] (PMID 11930156)
- 1-amino-4-(3-(4,6-dichloro(1,3,5)triazine-2-ylamino)phenylamino)-9,10-dioxo-9,10-dihydroanthracene-2-sulfonate inhibits the reaction [the compound results in increased activity of P2RX2 protein] (PMID 21207957)
- Acetylcysteine inhibits the reaction [Hydrogen Peroxide promotes the reaction [the compound results in increased activity of P2RX2 protein]] (PMID 19793987)
- Acetylcysteine inhibits the reaction [Rotenone promotes the reaction [the compound results in increased activity of P2RX2 protein]] (PMID 19793987)
- Cadmium Chloride affects the reaction [the compound results in increased activity of P2RX2 protein] (PMID 16190872)
- cobaltous chloride affects the reaction [the compound results in increased activity of P2RX2 protein] (PMID 16190872)
- coomassie Brilliant Blue inhibits the reaction [the compound results in increased activity of P2RX2 protein] (PMID 10860929)
- Copper promotes the reaction [the compound results in increased activity of P2RX2 protein] (PMID 19793987)
- cupric chloride promotes the reaction [the compound results in increased activity of P2RX2 protein] (PMID 16190872)
- Dithiothreitol inhibits the reaction [Hydrogen Peroxide promotes the reaction [the compound results in increased activity of P2RX2 protein]] (PMID 19793987)
- Hydrogen Peroxide promotes the reaction [the compound results in increased activity of P2RX2 protein] (PMID 19793987)
- Mercuric Chloride promotes the reaction [the compound results in increased activity of P2RX2 protein] (PMID 16190872)
- Mercury promotes the reaction [the compound results in increased activity of P2RX2 protein] (PMID 19793987)
- methyl methanethiosulfonate inhibits the reaction [Hydrogen Peroxide promotes the reaction [the compound results in increased activity of P2RX2 protein]] (PMID 19793987)
- methyl methanethiosulfonate inhibits the reaction [Mercury promotes the reaction [the compound results in increased activity of P2RX2 protein]] (PMID 19793987)
- myxothiazol promotes the reaction [the compound results in increased activity of P2RX2 protein] (PMID 19793987)
- nickel chloride promotes the reaction [the compound results in increased activity of P2RX2 protein] (PMID 16190872)
- palladium chloride promotes the reaction [the compound results in increased activity of P2RX2 protein] (PMID 16190872)
- Rotenone promotes the reaction [the compound results in increased activity of P2RX2 protein] (PMID 19793987)
- zinc chloride promotes the reaction [the compound results in increased activity of P2RX2 protein] (PMID 16190872)
- Zinc promotes the reaction [the compound results in increased activity of P2RX2 protein] (PMID 19793987)
- Eugenol inhibits the reaction [P2RX3 protein affects the activity of the compound] (PMID 19967073)
- P2RX3 protein affects the activity of the compound (PMID 19967073)
- [Cadmium co-treated with Zinc] promotes the reaction [the compound results in increased activity of P2RX4 protein] (PMID 15629187)
- Cadmium promotes the reaction [the compound results in increased activity of P2RX4 protein] (PMID 10737610, 15629187)
- Cobalt promotes the reaction [the compound results in increased activity of P2RX4 protein] (PMID 15629187)
- coomassie Brilliant Blue inhibits the reaction [the compound results in increased activity of P2RX4 protein] (PMID 10860929)
- Copper inhibits the reaction [the compound results in increased activity of P2RX4 protein] (PMID 10737610, 15629187, 19793987)
- Copper inhibits the reaction [Zinc promotes the reaction [the compound results in increased activity of P2RX4 protein]] (PMID 10737610)
- [Mercury co-treated with Copper] inhibits the reaction [the compound results in increased activity of P2RX4 protein] (PMID 15629187)
- Mercury inhibits the reaction [the compound results in increased activity of P2RX4 protein] (PMID 10737610, 15629187, 19793987)
- Zinc promotes the reaction [the compound results in increased activity of P2RX4 protein] (PMID 10737610, 15629187, 19793987)
- [N(6)-methyl-2'-deoxyadenosine 3',5'-diphosphate binds to and results in decreased activity of P2RY1 protein] inhibits the reaction [the compound results in increased uptake of Calcium] (PMID 16973929)
- [the compound results in increased activity of P2RY2 protein] which results in increased uptake of Calcium (PMID 17003265)
- [Lipopolysaccharides co-treated with the compound] results in increased expression of PYCARD protein (PMID 35962723)
- Ro 31-8220 inhibits the reaction [the compound results in increased secretion of SFTPB protein] (PMID 11704537)
- Ro 31-8220 inhibits the reaction [the compound results in increased secretion of SFTPC protein] (PMID 11704537)
- SIRT1 protein promotes the reaction [Glucose results in increased abundance of the compound] (PMID 16366736)
- [SIRT1 protein results in decreased expression of UCP2 mRNA] promotes the reaction [Glucose results in increased abundance of the compound] (PMID 16366736)
- Iloprost promotes the reaction [the compound results in increased secretion of TAC1 protein] (PMID 16039053)
- the compound inhibits the reaction [Sunitinib results in increased expression of TNF protein] (PMID 32131635)
- TNF protein promotes the reaction [[Oxygen deficiency co-treated with Blood Glucose deficiency] results in decreased chemical synthesis of the compound] (PMID 24898700)
- [Capsaicin binds to and affects the activity of TRPV1 protein] which results in increased secretion of the compound (PMID 19860742)
- the compound inhibits the reaction [UCP1 protein results in increased transport of Protons] (PMID 12734183)

Effects on cell and tissue processes:
- Acetylcysteine inhibits the reaction [[Glucose results in increased apoptotic process] which results in increased abundance of the compound], in Mesangial Cells, Cells, Cultured (PMID 18791325)
- the compound inhibits the reaction [triptolide results in increased apoptotic process], in Heart, Myoblasts, Cell Line (PMID 31618665)
- the compound results in increased apoptotic process, in Adrenal Glands, PC12 Cells (PMID 10079838)
- [Glucose results in increased apoptotic process] which results in increased abundance of the compound, in Mesangial Cells, Cells, Cultured (PMID 18791325)
- [Vitamin E co-treated with Ascorbic Acid] inhibits the reaction [the compound results in increased apoptotic process], in Adrenal Glands, PC12 Cells (PMID 10079838)
- Ascorbic Acid inhibits the reaction [[[lead acetate results in increased abundance of Lead] which affects ATP biosynthetic process] which results in decreased abundance of the compound], in Cerebellum, Synaptosomes (PMID 32407874)
- [[lead acetate results in increased abundance of Lead] which affects ATP biosynthetic process] which results in decreased abundance of the compound, in Cerebellum, Synaptosomes (PMID 32407874)

Compound: Adenosine Triphosphate (MeSH D000255)
